BTB/POZ domain-containing protein KCTD19
KEGG ortholog K26581
Symbol: KCTD19

Functional classification
- KEGG Orthology (KO) > Brite Hierarchies > Protein families: genetic information processing > Chromosome and associated proteins
- Chromosome and associated proteins > Eukaryotic type > Histone modification proteins > HDAC complexes > SHIP complex

Genes in model organisms
- Homo sapiens (human): KCTD19
- Mus musculus (house mouse): Kctd19
- Rattus norvegicus (rat): Kctd19

References
- Oura S et al. KCTD19 and its associated protein ZFP541 are independently essential for meiosis in male mice. PLoS Genet 17:e1009412 (2021) PMID:33961623
